Relations of Homo sapiens BAIAP2L1 in Comparative Toxicogenomics Database, through Pathway Commons
This database curates links between chemicals and genes. Its gene-to-gene pairs are inferred by rule, often only because both genes are linked to the same chemical, so the cited papers may not show a direct effect.

BAIAP2L1 has its expression controlled by NOG [PMID 27188386].
BAIAP2L1 is affected by 17beta-estradiol [PMID 20106945, 32145629]; 4,4'-sulfonyldiphenol [PMID 31601247]; 5-aza-2'-deoxycytidine [PMID 23300844]; Arsenic [PMID 25304211]; Arsenic Trioxide [PMID 26705709]; CGP 52608 [PMID 28238834]; FR900359 [PMID 37730182]; N(alpha)-methyl-L-tryptophan [PMID 31054353]; S-(1,2-dichlorovinyl)-L-cysteine [PMID 35811015]; amiodarone [PMID 19774075]; aristolochic acid A [PMID 33212167]; atrazine [PMID 22378314]; azathioprine [PMID 22623647]; benzo[a]pyrene [PMID 27901495]; bisphenol A [PMID 25181051, 30903817]; caffeine [PMID 35688186]; cisplatin [PMID 23300844]; copper(II) sulfate [PMID 19549813]; coumarin [PMID 35688186]; cyclosporin A [PMID 20106945, 25562108]; cytarabine [PMID 21198554]; dorsomorphin [PMID 27188386]; ethyl methanesulfonate [PMID 23649840]; formaldehyde [PMID 23649840]; ivermectin [PMID 32959892].
BAIAP2L1 is affected by lead(0) [PMID 19921347]; lipopolysaccharide [PMID 35811015]; methyl methanesulfonate [PMID 23649840]; methylmercury chloride [PMID 23179753]; methylparaben [PMID 31745603]; nickel sulfate [PMID 22714537]; paracetamol [PMID 21420995]; perfluorononanoic acid [PMID 32588087]; perfluorooctanoic acid [PMID 26879310]; phenylmercury acetate [PMID 26272509, 27188386]; potassium chromate [PMID 22714537]; sodium arsenite [PMID 22714537, 29301061]; temozolomide [PMID 31758290]; triclosan [PMID 30510588]; valproic acid [PMID 17292431, 25979313, 29154799].
BAIAP2L1 is in a complex with RORA.